Pathway figure: Length of interaction alters the activation of specific transcription factors
Paper: TCR Signal Strength Alters T–DC Activation and Interaction Times and Directs the Outcome of Differentiation. Nicholas van Panhuys. Front Immunol. 2016;7:6. PMC4725058, Figure 2
Candidate Homo sapiens genes, from OCR of the figure and alias matching: LCK, CDC42, ZAP70, STIM1, UNK, JUN, FOS, LAT, CD4, CD28

Caption: Length of interaction alters the activation of specific transcription factors. (A) Schematic diagram denoting the major signaling molecules involved in the T cell activation process upon stimulation of the TCR by cognate pMHCII, leading to the differential activation of downstream transcription factors based on signal strength and interaction times. (B) Short-term interactions induce a subset of default pathway of fast-acting transcription factors, which preferentially activate Th2-associated genes. Interaction for a longer period of time induces both default pathway-associated transcription factors and additionally allows for the induction of Th1-specific transcription factor activation, which are able to override the default Th2-inducing signal and skew the response toward the differentiation of a Th1 subset.
